Reaction: CTP + 5,7-Diacetamido-3,5,7,9-tetradeoxy-L-glycero-D-galacto-non-2-ulosonic acid <=> CMP-5,7-diacetamido-3,5,7,9-tetradeoxy-L-glycero-D-galacto-non-2-ulosonic acid + Diphosphate
KEGG reaction R12568

Equation
CTP + 5,7-Diacetamido-3,5,7,9-tetradeoxy-L-glycero-D-galacto-non-2-ulosonic acid <=> CMP-5,7-diacetamido-3,5,7,9-tetradeoxy-L-glycero-D-galacto-non-2-ulosonic acid + Diphosphate

Compounds
* Diphosphate (C00013, H4P2O7)
* CTP (C00063, C9H16N3O14P3)
* 5,7-Diacetamido-3,5,7,9-tetradeoxy-L-glycero-D-galacto-non-2-ulosonic acid (C22255, C13H22N2O8)
* CMP-5,7-diacetamido-3,5,7,9-tetradeoxy-L-glycero-D-galacto-non-2-ulosonic acid (C22256, C22H34N5O15P)

Substrate-product pairs
* 5,7-Diacetamido-3,5,7,9-tetradeoxy-L-glycero-D-galacto-non-2-ulosonic acid / CMP-5,7-diacetamido-3,5,7,9-tetradeoxy-L-glycero-D-galacto-non-2-ulosonic acid (RC00152)

Pathways
* Biosynthesis of various nucleotide sugars (map00541)
* Metabolic pathways (map01100)
* Biosynthesis of nucleotide sugars (map01250)

Modules
* CMP-8eLeg5Ac7Ac biosynthesis, UDP-GlcNAc => CMP-8eLeg5Ac7Ac (M01008)

Enzymes
* (EC 2.7.7.-)

Orthologs
* N,N'-diacetyl-8-epilegionaminate cytidylyltransferase (elg7, K24285)

Comment
* cytidylyltransferase
